4-Hydroxybenzo[a]pyrene
KEGG compound C14560

[Properties]
* Formula: C20H12O
* Exact mass: 268.0888
* Mol weight: 268.3087

[Cross-references]
* CAS: 37574-48-4
* PubChem: 17395560
* ChEBI: 34420
* NIKKAJI: J1.039A
